Kinetic measurements of one enzymatic reaction
Escherichia coli: UDP-N-acetylmuramate dehydrogenase (EC 1.3.1.98).
  reverse direction; rate law Substrate inhibition; pH 8, 37 °C; concentration(K+) 0.05 M, Km(UDP-N-acetyl-3-(1-carboxyvinyl)-D-glucosamine) 2e-05 ± 1e-06 M, concentration(UDP-N-acetyl-3-(1-carboxyvinyl)-D-glucosamine) 0 to 0.0002 M, concentration(NADPH) 0.00015 M, concentration(unknown compound) 0.001 mg/ml, Ki(UDP-N-acetyl-3-(1-carboxyvinyl)-D-glucosamine) 0.00033 ± 4e-05 M, kcat 57 ± 3 s^-1
  reverse direction; rate law Michaelis-Menten; pH 8, 37 °C; Km(UDP-N-acetyl-3-(1-carboxyvinyl)-D-glucosamine) 1.7e-05 ± 1e-06 M, concentration(Rb+) 0.1 M, concentration(UDP-N-acetyl-3-(1-carboxyvinyl)-D-glucosamine) 0 to 0.0002 M, concentration(NADPH) 0.00015 M, concentration(unknown compound) 0.001 mg/ml, kcat 26 ± 1 s^-1
  reverse direction; rate law Substrate inhibition; pH 8, 37 °C; concentration(unknown compound) 0.001 mg/ml, Ki(UDP-N-acetyl-3-(1-carboxyvinyl)-D-glucosamine) 0.0021 ± 0.0005 M, Km(UDP-N-acetyl-3-(1-carboxyvinyl)-D-glucosamine) 0.00035 ± 5e-05 M, concentration(NADPH) 0.001 M, concentration(UDP-N-acetyl-3-(1-carboxyvinyl)-D-glucosamine) 0 to 0.001 M, concentration(Cs+) 0.1 M, kcat 2.6 ± 0.2 s^-1
  reverse direction; rate law Substrate inhibition; pH 8, 37 °C; concentration(unknown compound) 0.001 mg/ml, concentration(UDP-N-acetyl-3-(1-carboxyvinyl)-D-glucosamine) 0.000125 M, concentration(K+) 0.002 M, kcat 14 ± 1 s^-1, concentration(NADPH) 0 to 0.0002 M, Km(NADPH) 4.3e-05 ± 8e-06 M, Ki(NADPH) 0.00058 ± 0.00018 M
  reverse direction; pH 8, 37 °C; Activation constant(NH4+) 0.003 ± 0.0002 M, concentration(NH4+) 0 to 0.1 M, concentration(unknown compound) 0.001 mg/ml, concentration(NADPH) 0.00015 M, concentration(UDP-N-acetyl-3-(1-carboxyvinyl)-D-glucosamine) 0.000125 M
  reverse direction; rate law Substrate inhibition; pH 6, 37 °C; Km(NADPH) 0.0001 ± 4e-06 M, concentration(NADPH) 0 to 0.00025 M, kcat 32 ± 1 s^-1, concentration(K+) 0.05 M, concentration(UDP-N-acetyl-3-(1-carboxyvinyl)-D-glucosamine) 1.5e-05 M, concentration(unknown compound) 0.001 mg/ml
  reverse direction; rate law Substrate inhibition; pH 7, 37 °C; concentration(K+) 0.05 M, Ki(NADPH) 0.0016 ± 0.00058 M, concentration(unknown compound) 0.001 mg/ml, concentration(NADPH) 0 to 0.00025 M, Km(NADPH) 1.7e-05 ± 2e-06 M, kcat 35 ± 1 s^-1, concentration(UDP-N-acetyl-3-(1-carboxyvinyl)-D-glucosamine) 1.5e-05 M
  reverse direction; rate law Noncompetitive inhibition; pH 8, 37 °C; concentration(UDP-N-acetyl-3-(1-carboxyvinyl)-D-glucosamine) 0.000125 M, kcat 36 ± 1 s^-1, Ki(NADP+) 0.00052 ± 0.0001 M, Ki(NADPH) 8.2e-05 ± 8e-06 M, Km(NADPH) 2.2e-05 ± 1e-06 M, concentration(unknown compound) 0.001 mg/ml, concentration(NADPH) 0 to 0.0002 M
  reverse direction; rate law Noncompetitive inhibition; pH 8, 37 °C; concentration(unknown compound) 0.001 mg/ml, Ki(NADPH) 0.041 ± 0.002 M, Km(NADPH) 2.2e-05 ± 1e-06 M, concentration(UDP-N-acetyl-3-(1-carboxyvinyl)-D-glucosamine) 0.0002 M, concentration(NADPH) 7e-06 to 0.000244 M, Ki(Uridine diphospho-N-acetylglucosamine) 0.089 ± 0.013 M, kcat 36 ± 1 s^-1
  reverse direction; rate law Noncompetitive inhibition; pH 8, 37 °C; Ki(UDP) 0.049 ± 0.01 M, Ki(UDP-N-acetyl-3-(1-carboxyvinyl)-D-glucosamine) 0.0028 ± 0.0004 M, concentration(NADPH) 0.0002 M, concentration(unknown compound) 0.001 mg/ml, concentration(UDP-N-acetyl-3-(1-carboxyvinyl)-D-glucosamine) 7e-06 to 0.000244 M
  reverse direction; rate law Competitive inhibition; pH 8, 37 °C; concentration(UDP-N-acetyl-3-(1-carboxyvinyl)-D-glucosamine) 7e-06 to 0.000244 M, concentration(NADPH) 0.0002 M, concentration(unknown compound) 0.001 mg/ml, Ki(UDP-N-acetyl-3-(1-carboxyvinyl)-D-glucosamine) 0.0057 ± 0.001 M
  reverse direction; rate law Uncompetitive with substrate inhibition; pH 8, 37 °C; concentration(NADPH) 0.00015 M, concentration(UDP-N-acetyl-3-(1-carboxyvinyl)-D-glucosamine) 0 to 0.0002 M, Ki(UDP-N-acetyl-3-(1-carboxyvinyl)-D-glucosamine) 0.00016 ± 4e-05 M, concentration(unknown compound) 0.001 mg/ml, Ki(3-Acetylpyridine adenine dinucleotide phosphate) 0.00097 ± 0.00015 M
  reverse direction; rate law Noncompetitive with substrate inhibition; pH 8, 37 °C; Ki(NHXDP+) 0.00037 ± 4e-05 M, Ki(UDP-N-acetyl-3-(1-carboxyvinyl)-D-glucosamine) 0.00075 ± 0.00022 M, concentration(UDP-N-acetyl-3-(1-carboxyvinyl)-D-glucosamine) 0 to 0.0002 M, concentration(unknown compound) 0.001 mg/ml, Ki(UDP-N-acetyl-3-(1-carboxyvinyl)-D-glucosamine) 0.00056 ± 0.00013 M, concentration(NADPH) 0.00015 M
  reverse direction; rate law Noncompetitive with substrate inhibition; pH 8, 37 °C; concentration(UDP-N-acetyl-3-(1-carboxyvinyl)-D-glucosamine) 7e-06 to 0.000244 M, concentration(NADPH) 0.0002 M, Ki(UDP-N-acetyl-3-(1-carboxyvinyl)-D-glucosamine) 0.097 ± 0.072 M, Ki(ADPribose) 0.021 ± 0.003 M, Ki(UDP-N-acetyl-3-(1-carboxyvinyl)-D-glucosamine) 0.31 ± 0.07 M, concentration(unknown compound) 0.001 mg/ml
  reverse direction; rate law Noncompetitive with substrate inhibition; pH 8, 37 °C; concentration(NADPH) 0.00015 M, concentration(unknown compound) 0.001 mg/ml, Ki(Nicotinamide 1,N6-ethenoadenine dinucleotide phosphate) 0.00038 ± 3e-05 M, concentration(UDP-N-acetyl-3-(1-carboxyvinyl)-D-glucosamine) 0 to 0.0002 M, Ki(UDP-N-acetyl-3-(1-carboxyvinyl)-D-glucosamine) 0.00066 ± 0.00014 M, Ki(UDP-N-acetyl-3-(1-carboxyvinyl)-D-glucosamine) 0.00043 ± 9e-05 M
Escherichia coli: UDP-N-acetylmuramate dehydrogenase (EC 1.3.1.98), murB (P08373). Source: Steady-state kinetic mechanism of Escherichia coli UDP-N-acetylenolpyruvylglucosamine reductase (PMID 7727397).
  reverse direction; rate law Michaelis-Menten; pH 8, 37 °C; kcat 36 ± 1 s^-1, concentration(unknown compound) 0.001 mg/ml, concentration(UDP-N-acetyl-3-(1-carboxyvinyl)-D-glucosamine) 0.000125 M, Km(NADPH) 2.2e-05 ± 1e-06 M, concentration(NADPH) 7e-06 to 0.000244 M
  reverse direction; activated by K+; rate law Substrate inhibition; pH 8, 37 °C; Ki(UDP-N-acetyl-3-(1-carboxyvinyl)-D-glucosamine) 0.0004 ± 8e-05 M, concentration(UDP-N-acetyl-3-(1-carboxyvinyl)-D-glucosamine) 0 to 0.0002 M, concentration(K+) 0.002 M, concentration(unknown compound) 0.001 mg/ml, Km(UDP-N-acetyl-3-(1-carboxyvinyl)-D-glucosamine) 4.6e-05 ± 6e-06 M, kcat 16 ± 1 s^-1, concentration(NADPH) 0.00015 M
  reverse direction; activated by NH4+; rate law Substrate inhibition; pH 8, 37 °C; kcat 35 ± 3 s^-1, Ki(UDP-N-acetyl-3-(1-carboxyvinyl)-D-glucosamine) 0.0005 ± 0.00013 M, concentration(UDP-N-acetyl-3-(1-carboxyvinyl)-D-glucosamine) 0 to 0.0002 M, concentration(unknown compound) 0.001 mg/ml, concentration(NADPH) 0.00015 M, concentration(NH4+) 0.1 M, Km(UDP-N-acetyl-3-(1-carboxyvinyl)-D-glucosamine) 1.3e-05 ± 2e-06 M
  reverse direction; activated by NH4+; rate law Michaelis-Menten; pH 8, 37 °C; concentration(UDP-N-acetyl-3-(1-carboxyvinyl)-D-glucosamine) 0 to 0.0002 M, Km(UDP-N-acetyl-3-(1-carboxyvinyl)-D-glucosamine) 2.7e-05 ± 1e-06 M, concentration(unknown compound) 0.001 mg/ml, kcat 10 ± 1 s^-1, concentration(NADPH) 0.00015 M, concentration(NH4+) 0.002 M
  reverse direction; activated by Rb+; rate law Michaelis-Menten; pH 8, 37 °C; concentration(unknown compound) 0.001 mg/ml, concentration(Rb+) 0.002 M, Km(UDP-N-acetyl-3-(1-carboxyvinyl)-D-glucosamine) 3.4e-05 ± 1e-06 M, concentration(NADPH) 0.00015 M, kcat 4.9 ± 0.1 s^-1, concentration(UDP-N-acetyl-3-(1-carboxyvinyl)-D-glucosamine) 0 to 0.0002 M
  reverse direction; activated by Na+; rate law Michaelis-Menten; pH 8, 37 °C; Km(UDP-N-acetyl-3-(1-carboxyvinyl)-D-glucosamine) 4.2e-05 ± 5e-06 M, concentration(NADPH) 0.00015 M, concentration(unknown compound) 0.001 mg/ml, concentration(Na+) 0.1 M, concentration(UDP-N-acetyl-3-(1-carboxyvinyl)-D-glucosamine) 0 to 0.0002 M, kcat 4.8 ± 0.3 s^-1
  reverse direction; activated by K+; rate law Michaelis-Menten; pH 8, 37 °C; concentration(K+) 0.05 M, concentration(unknown compound) 0.001 mg/ml, concentration(NADPH) 0 to 0.0002 M, Km(NADPH) 2.2e-05 ± 1e-06 M, concentration(UDP-N-acetyl-3-(1-carboxyvinyl)-D-glucosamine) 0.000125 M, kcat 36 ± 1 s^-1
  reverse direction; activated by NH4+; rate law Michaelis-Menten; pH 8, 37 °C; concentration(NADPH) 0 to 0.0002 M, kcat 16 ± 1 s^-1, concentration(unknown compound) 0.001 mg/ml, concentration(NH4+) 0.1 M, Km(NADPH) 4.5e-05 ± 1e-06 M, concentration(UDP-N-acetyl-3-(1-carboxyvinyl)-D-glucosamine) 0.000125 M
  reverse direction; activated by NH4+; rate law Substrate inhibition; pH 8, 37 °C; concentration(NH4+) 0.002 M, Ki(NADPH) 0.00065 ± 0.00014 M, concentration(NADPH) 0 to 0.0002 M, concentration(UDP-N-acetyl-3-(1-carboxyvinyl)-D-glucosamine) 0.000125 M, kcat 12 ± 1 s^-1, concentration(unknown compound) 0.001 mg/ml, Km(NADPH) 2.8e-05 ± 4e-06 M
  reverse direction; activated by Rb+; rate law Michaelis-Menten; pH 8, 37 °C; concentration(NADPH) 0 to 0.0002 M, Km(NADPH) 1.2e-05 ± 1e-06 M, concentration(unknown compound) 0.001 mg/ml, concentration(UDP-N-acetyl-3-(1-carboxyvinyl)-D-glucosamine) 0.000125 M, kcat 26 ± 1 s^-1, concentration(Rb+) 0.1 M
  reverse direction; activated by Rb+; rate law Substrate inhibition; pH 8, 37 °C; Km(NADPH) 2.1e-05 ± 4e-06 M, concentration(UDP-N-acetyl-3-(1-carboxyvinyl)-D-glucosamine) 0.000125 M, concentration(Rb+) 0.002 M, Ki(NADPH) 0.00079 ± 0.00029 M, concentration(unknown compound) 0.001 mg/ml, kcat 4.8 ± 0.4 s^-1, concentration(NADPH) 0 to 0.0002 M
  reverse direction; activated by Na+; rate law Michaelis-Menten; pH 8, 37 °C; Km(NADPH) 6.2e-05 ± 1e-05 M, concentration(NADPH) 0 to 0.0003 M, concentration(unknown compound) 0.001 mg/ml, concentration(UDP-N-acetyl-3-(1-carboxyvinyl)-D-glucosamine) 0.000125 M, kcat 4 ± 0.3 s^-1, concentration(Na+) 0.1 M
  reverse direction; activated by Cs+; rate law Michaelis-Menten; pH 8, 37 °C; concentration(unknown compound) 0.001 mg/ml, concentration(NADPH) 0 to 0.0015 M, Km(NADPH) 0.00017 ± 2e-05 M, concentration(UDP-N-acetyl-3-(1-carboxyvinyl)-D-glucosamine) 0.0025 M, kcat 1 ± 0.1 s^-1, concentration(Cs+) 0.1 M
  reverse direction; activated by K+; pH 8, 37 °C; concentration(UDP-N-acetyl-3-(1-carboxyvinyl)-D-glucosamine) 0.000125 M, concentration(unknown compound) 0.001 mg/ml, concentration(K+) 0 to 0.1 M, concentration(NADPH) 0.00015 M, Activation constant(K+) 0.0053 ± 0.0007 M
  reverse direction; activated by Rb+; pH 8, 37 °C; concentration(UDP-N-acetyl-3-(1-carboxyvinyl)-D-glucosamine) 0.000125 M, concentration(unknown compound) 0.001 mg/ml, Activation constant(Rb+) 0.012 ± 0.002 M, concentration(NADPH) 0.00015 M, concentration(Rb+) 0 to 0.1 M
  reverse direction; activated by Na+; pH 8, 37 °C; concentration(Na+) 0 to 0.1 M, concentration(unknown compound) 0.001 mg/ml, Activation constant(Na+) 0.025 ± 0.012 M, concentration(NADPH) 0.00015 M, concentration(UDP-N-acetyl-3-(1-carboxyvinyl)-D-glucosamine) 0.000125 M
  reverse direction; activated by Cs+; pH 8, 37 °C; concentration(UDP-N-acetyl-3-(1-carboxyvinyl)-D-glucosamine) 0.000125 M, concentration(NADPH) 0.00015 M, concentration(Cs+) 0 to 0.1 M, Activation constant(Cs+) 0.002 ± 0.0014 M, concentration(unknown compound) 0.001 mg/ml
  reverse direction; activated by K+; rate law Substrate inhibition; pH 6, 37 °C; Ki(UDP-N-acetyl-3-(1-carboxyvinyl)-D-glucosamine) 1e-05 ± 3e-06 M, concentration(K+) 0.05 M, kcat 40 ± 12 s^-1, concentration(NADPH) 0.00015 M, Km(UDP-N-acetyl-3-(1-carboxyvinyl)-D-glucosamine) 2.5e-05 ± 1e-05 M, concentration(UDP-N-acetyl-3-(1-carboxyvinyl)-D-glucosamine) 0 to 0.0002 M, concentration(unknown compound) 0.001 mg/ml
  reverse direction; activated by K+; rate law Substrate inhibition; pH 7, 37 °C; concentration(unknown compound) 0.001 mg/ml, concentration(UDP-N-acetyl-3-(1-carboxyvinyl)-D-glucosamine) 0 to 0.0002 M, kcat 48 ± 3 s^-1, concentration(NADPH) 0.00015 M, Ki(UDP-N-acetyl-3-(1-carboxyvinyl)-D-glucosamine) 8.1e-05 ± 1.1e-05 M, Km(UDP-N-acetyl-3-(1-carboxyvinyl)-D-glucosamine) 1.8e-05 ± 2e-06 M, concentration(K+) 0.05 M
  reverse direction; activated by K+; rate law Substrate inhibition; pH 8, 37 °C; concentration(K+) 0.05 M, concentration(unknown compound) 0.001 mg/ml, concentration(NADPH) 0 to 0.00025 M, Km(NADPH) 1.1e-05 ± 2e-06 M, concentration(UDP-N-acetyl-3-(1-carboxyvinyl)-D-glucosamine) 1.5e-05 M, kcat 40 ± 2 s^-1, Ki(NADPH) 0.00066 ± 0.00013 M
  reverse direction; rate law Ping Pong Bi Bi with competitive substrate inhibition for both substrates; pH 7, 37 °C; concentration(UDP-N-acetyl-3-(1-carboxyvinyl)-D-glucosamine) 7e-06 to 0.000244 M, Km(UDP-N-acetyl-3-(1-carboxyvinyl)-D-glucosamine) 1.9e-05 ± 3e-06 M, Ki(NADPH) 0.00025 ± 6e-05 M, kcat 51 ± 5 s^-1, Km(NADPH) 1.7e-05 ± 4e-06 M, concentration(NADPH) 0.00015 M, Ki(UDP-N-acetyl-3-(1-carboxyvinyl)-D-glucosamine) 8e-06 ± 2e-06 M, concentration(unknown compound) 0.001 mg/ml
  reverse direction; rate law Ping Pong Bi Bi with competitive substrate inhibition for both substrates; pH 8, 37 °C; concentration(unknown compound) 0.001 mg/ml, kcat 62 ± 3 s^-1, Km(UDP-N-acetyl-3-(1-carboxyvinyl)-D-glucosamine) 2.4e-05 ± 3e-06 M, concentration(UDP-N-acetyl-3-(1-carboxyvinyl)-D-glucosamine) 1e-05 to 0.0002 M, Ki(NADPH) 0.00091 ± 0.00067 M, concentration(NADPH) 0.00015 M, Km(NADPH) 1.7e-05 ± 3e-06 M, Ki(UDP-N-acetyl-3-(1-carboxyvinyl)-D-glucosamine) 7.3e-05 ± 1.9e-05 M
  reverse direction; rate law Ping Pong Bi Bi with competitive substrate inhibition for both substrates; pH 9, 37 °C; concentration(UDP-N-acetyl-3-(1-carboxyvinyl)-D-glucosamine) 7e-06 to 0.000244 M, Ki(NADPH) 0.00049 ± 0.00012 M, Km(NADPH) 2e-05 ± 3e-06 M, concentration(unknown compound) 0.001 mg/ml, Km(UDP-N-acetyl-3-(1-carboxyvinyl)-D-glucosamine) 4.2e-05 ± 3e-06 M, concentration(NADPH) 0.00015 M, kcat 41 ± 1 s^-1, Ki(UDP-N-acetyl-3-(1-carboxyvinyl)-D-glucosamine) 0.00043 ± 0.00014 M
  reverse direction; inhibited by NHXDP+; rate law Noncompetitive inhibition; pH 8, 37 °C; Ki(NADPH) 0.00012 ± 1e-05 M, concentration(UDP-N-acetyl-3-(1-carboxyvinyl)-D-glucosamine) 0.000125 M, kcat 36 ± 1 s^-1, concentration(NADPH) 0 to 0.0002 M, concentration(unknown compound) 0.001 mg/ml, Km(NADPH) 2.2e-05 ± 1e-06 M, Ki(NHXDP+) 0.0011 ± 0.0003 M
  reverse direction; inhibited by Nicotinamide 1,N6-ethenoadenine dinucleotide phosphate; rate law Noncompetitive inhibition; pH 8, 37 °C; concentration(NADPH) 0 to 0.0002 M, Ki(Nicotinamide 1,N6-ethenoadenine dinucleotide phosphate) 0.00107 ± 0.00023 M, concentration(UDP-N-acetyl-3-(1-carboxyvinyl)-D-glucosamine) 0.000125 M, kcat 36 ± 1 s^-1, concentration(unknown compound) 0.001 mg/ml, Ki(NADPH) 0.00011 ± 1e-05 M, Km(NADPH) 2.2e-05 ± 1e-06 M
  reverse direction; inhibited by thio-NADP+; rate law Noncompetitive inhibition; pH 8, 37 °C; Ki(NADPH) 0.00019 ± 1e-05 M, concentration(unknown compound) 0.001 mg/ml, kcat 36 ± 1 s^-1, Km(NADPH) 2.2e-05 ± 1e-06 M, concentration(NADPH) 0 to 0.0002 M, concentration(UDP-N-acetyl-3-(1-carboxyvinyl)-D-glucosamine) 0.000125 M, Ki(thio-NADP+) 0.00069 ± 8e-05 M
  reverse direction; inhibited by 3'-NADP+; rate law Noncompetitive inhibition; pH 8, 37 °C; concentration(UDP-N-acetyl-3-(1-carboxyvinyl)-D-glucosamine) 0.000125 M, concentration(unknown compound) 0.001 mg/ml, Km(NADPH) 2.2e-05 ± 1e-06 M, concentration(NADPH) 0 to 0.0002 M, Ki(NADPH) 0.00078 ± 5e-05 M, Ki(3'-NADP+) 0.01 ± 0.0039 M, kcat 36 ± 1 s^-1
  reverse direction; inhibited by 3-Acetylpyridine adenine dinucleotide phosphate; rate law Competitive inhibition; pH 8, 37 °C; concentration(UDP-N-acetyl-3-(1-carboxyvinyl)-D-glucosamine) 0.000125 M, Km(NADPH) 2.2e-05 ± 1e-06 M, kcat 36 ± 1 s^-1, concentration(NADPH) 0 to 0.0002 M, Ki(NADPH) 0.00047 ± 3e-05 M, concentration(unknown compound) 0.001 mg/ml
  reverse direction; inhibited by ADP; rate law Competitive inhibition; pH 8, 37 °C; concentration(UDP-N-acetyl-3-(1-carboxyvinyl)-D-glucosamine) 0.0002 M, Ki(NADPH) 0.0054 ± 0.0004 M, kcat 36 ± 1 s^-1, Km(NADPH) 2.2e-05 ± 1e-06 M, concentration(unknown compound) 0.001 mg/ml, concentration(NADPH) 7e-06 to 0.000244 M
  reverse direction; inhibited by ADPribose; rate law Competitive inhibition; pH 8, 37 °C; concentration(NADPH) 7e-06 to 0.000244 M, Ki(NADPH) 0.0051 ± 0.0006 M, concentration(unknown compound) 0.001 mg/ml, concentration(UDP-N-acetyl-3-(1-carboxyvinyl)-D-glucosamine) 0.0002 M, kcat 36 ± 1 s^-1, Km(NADPH) 2.2e-05 ± 1e-06 M
  reverse direction; inhibited by Uridine diphospho-N-acetylmuramic acid; rate law Uncompetitive inhibition; pH 8, 37 °C; concentration(UDP-N-acetyl-3-(1-carboxyvinyl)-D-glucosamine) 0.0002 M, concentration(unknown compound) 0.001 mg/ml, Km(NADPH) 2.2e-05 ± 1e-06 M, kcat 36 ± 1 s^-1, Ki(Uridine diphospho-N-acetylmuramic acid) 0.0084 ± 0.0011 M, concentration(NADPH) 7e-06 to 0.000244 M
  reverse direction; inhibited by UDP; rate law Noncompetitive inhibition; pH 8, 37 °C; concentration(unknown compound) 0.001 mg/ml, kcat 36 ± 1 s^-1, concentration(UDP-N-acetyl-3-(1-carboxyvinyl)-D-glucosamine) 0.0002 M, concentration(NADPH) 7e-06 to 0.000244 M, Km(NADPH) 2.2e-05 ± 1e-06 M, Ki(NADPH) 0.014 ± 0.007 M, Ki(UDP) 0.033 ± 0.005 M
  reverse direction; inhibited by 3'-NADP+; rate law Noncompetitive with substrate inhibition; pH 8, 37 °C; Ki(UDP-N-acetyl-3-(1-carboxyvinyl)-D-glucosamine) 0.00037 ± 7e-05 M, concentration(UDP-N-acetyl-3-(1-carboxyvinyl)-D-glucosamine) 0 to 0.0002 M, concentration(unknown compound) 0.001 mg/ml, Ki(3'-NADP+) 0.0025 ± 0.0004 M, Ki(UDP-N-acetyl-3-(1-carboxyvinyl)-D-glucosamine) 0.003 ± 0.0012 M, concentration(NADPH) 0.00015 M
  reverse direction; rate law Noncompetitive with substrate inhibition; pH 8, 37 °C; concentration(UDP-N-acetyl-3-(1-carboxyvinyl)-D-glucosamine) 0 to 0.0002 M, Ki(UDP-N-acetyl-3-(1-carboxyvinyl)-D-glucosamine) 0.00057 ± 0.00013 M, concentration(unknown compound) 0.001 mg/ml, Ki(UDP-N-acetyl-3-(1-carboxyvinyl)-D-glucosamine) 0.00051 ± 9e-05 M, Ki(NADP+) 0.00025 ± 2e-05 M, concentration(NADPH) 0.00015 M
  reverse direction; inhibited by thio-NADP+; rate law Noncompetitive with substrate inhibition; pH 8, 37 °C; Ki(thio-NADP+) 0.00025 ± 6e-05 M, concentration(unknown compound) 0.001 mg/ml, Ki(UDP-N-acetyl-3-(1-carboxyvinyl)-D-glucosamine) 0.00027 ± 6e-05 M, concentration(NADPH) 0.00015 M, Ki(UDP-N-acetyl-3-(1-carboxyvinyl)-D-glucosamine) 0.00013 ± 4e-05 M, concentration(UDP-N-acetyl-3-(1-carboxyvinyl)-D-glucosamine) 0 to 0.0002 M
  reverse direction; inhibited by ADP; rate law Noncompetitive with substrate inhibition; pH 8, 37 °C; concentration(unknown compound) 0.001 mg/ml, concentration(NADPH) 0.0002 M, Ki(UDP-N-acetyl-3-(1-carboxyvinyl)-D-glucosamine) 0.28 ± 0.07 M, Ki(UDP-N-acetyl-3-(1-carboxyvinyl)-D-glucosamine) 0.025 ± 0.007 M, concentration(UDP-N-acetyl-3-(1-carboxyvinyl)-D-glucosamine) 7e-06 to 0.000244 M, Ki(ADP) 0.014 ± 0.002 M

Reaction: NADP+ + UDP-N-acetylmuramate <-> H+ + NADPH + UDP-N-acetyl-3-(1-carboxyvinyl)-D-glucosamine (SABIO-RK)